Sudden infant death syndrome (SIDS) susceptibility pathways
Homo sapiens pathway, WikiPathways WP706
Classified as: raphe nuclei neuron; sudden infant death syndrome; serotonin signaling pathway; brown fat cell; cardiac muscle cell; serotonergic neuron; disease pathway

In this model, we provide an integrated view of Sudden Infant Death Syndrome (SIDS) at the level of implicated tissues, signaling networks and genetics. The purpose of this model is to serve as an overview of research in this field and recommend new candidates for more focused or genome wide analyses. SIDS is the sudden and unexpected death of an infant (less than 1 year of age), almost always during deep sleep, where no cause of death can be found by autopsy. Factors that mediate SIDS are likely to be both biological and behavioral, such as sleeping position, environment and stress during a critical phase of infant development (http://www.nichd.nih.gov/health/topics/Sudden_Infant_Death_Syndrome.cfm). While no clear diagnostic markers currently exist, several polymorphisms have been identified which are significantly over-represented in distinct SIDS ethnic population. The large majority of these polymorphisms exist in genes associated with neuronal signaling, cardiac contraction and inflammatory response. These and other lines of evidence suggest that SIDS has a strong autonomic nervous system component (PMID:12350301, PMID: 20124538). One of the neuronal nuclei most strongly implicated in SIDS has been the raphe nucleus of the brain stem. In this nuclei there are ultrastructural, cellular and molecular changes associated with SIDS relative to controls (PMID:19342987, PMID: 20124538). This region of the brain is responsible for the large majority of neuronal serotonin produced and is functionally important in the regulation of normal cardiopulmonary activity, sleep and thermoregulation (see associated references).

Genes associated with serotonin synthesis and receptivity have some of the strongest genetic association with SIDS. Principle among these genes the serotonin biosynthetic enzyme TPH2, the serotonin transporter SLC6A4 and the serotonin receptor HTR1A. SLC6A4 exhibits decreased expression in the raphe nucleus of the medulla oblongata and polymorphisms specifically associated with SIDS (PMID:19342987). In 75% of infants with SIDS, there is decreased HTR1A expression relative to controls along with an increase in the number of raphe serotonin neurons (PMID:19342987). Over-expression of the mouse orthologue of the HTR1A gene in the juvenile mouse medulla produces an analogous phenotype to SIDS with death due to bradycardia and hypothermia (PMID:18599790). These genes as well as those involved in serotonin synthesis are predicted to be transcriptionally regulated by a common factor, FEV (human orthologue of PET-1). PET-1 knock-out results in up to a 90% loss of serotonin neurons (PMID:12546819), while polymorphisms in FEV are over-represented in African American infants with SIDS. In addition to FEV, other transcription factors implicated in the regulation of these genes (Putative transcriptional regulators (TRs)) and FEV are also listed (see associated references). In addition to serotonin, vasopressin signaling and its regulation by serotonin appear to be important in a common pathway of cardiopulmonary regulation (PMID:2058745). A protein that associates with vasopressin signaling, named pituitary adenylate cyclase-activating polypeptide (ADCYAP1), results in a SIDS like phenotype, characterized by a high increase in spontaneous neonatal death, exacerbated by hypothermia and hypoxia (PMID:14608012), when disrupted in mice. Protein for this gene is widely distributed throughout the central nervous system (CNS), including autonomic control centers (PMID:12389210). ADCYAP1 and HTR1A are both predicted to be transcriptionally regulated by REST promoter binding. Regulation of G-protein coupled signaling pathways is illustrated for these genes, however, it is not clear whether ADCYAP1 acts directly upon raphe serotonin neurons. 

Another potentially important class of receptors in SIDS is nicotine. Receptors for nicotine are expressed in serotonin neurons of the raphe throughout development (PMID:18986852).  Application of nicotine or cigarette smoke is sufficient to inhibit electrical activity of raphe serotonin neurons (PMID:17515803) and chronic nicotine infusion in rats decreases expression of SLC6A4 (PMID:18778441). Furthermore, nicotine exposure reduces both HTR1A and HTR2A immunoreactivity in several nuclei of the brainstem (PMID:17451658).

In addition to CNS abnormalities, several studies have identified a critical link between cardiac arrhythmia (long QT syndrome) and SIDS (PMID:18928334). A number of genetic association studies identified functionally modifying mutations in critical cardiac channels in as many as 10% of all SIDS cases (PMID:18928334). These mutations have been predicted to predispose infants for long QT syndrome and sudden death. The highest proportion of SIDS associated mutations (both inherited and sporadic) is found in the sodium channel gene SCN5A. Examination of putative transcriptional regulators for these genes, highlights a diverse set of factors as well as a relatively common one (SP1).

Finally, several miscellaneous mutations have been identified in genes associated with inflammatory response and thermoregulation. Infection is considered a significant risk factor for SIDS (PMID:19114412). For inflammatory associated genes, such as TNF alpha, interleukin 10 and complement component 4, many of these mutations are only significant in the presence of infection and SIDS. In addition to these mutations, cerebrospinal fluid levels of IL6 are increased in SIDS cases as well as IL6R levels in the arcuate nucleus of the brain, another major site of serotonin synthesis (PMID:19396608). Genes such as ILR6 and ADCYAP1 are also associated with autoimmune disorders, thus SIDS may also be associated with autoinflammation of autonomic centers in the brain. Regulation of thermogenesis by brown adipose tissue has been proposed be an important component of SIDS, given that SIDS incidence is highest in the winter time and that animal models of SIDS demonstrate variation in body temperature. Interestingly, activation of raphe HTR1A decreases both shivering and peripheral vasoconstriction in piglets (18094064). Although a putative significant polymorphism was identified in the thermoregulator gene HSP60, this only occurred in one SIDS case. It is important to note that in the large majority of all these studies, sleeping position and smoking were among the most significant risk factors for SIDS. 

In loving memory of Milo Salomonis (http://www.milosalomonis.org). 

Proteins on this pathway have targeted assays available via the CPTAC Assay Portal.

How the pathway is wired:
- Chronic hypoxia -> HTR3A (PMID 19247214)
- Chronic hypoxia binds HIF1A
- Chronic hypoxia -> MAP2
- Glutamate -> GRIN1
- 5-HT -> HTR3A
- SST -> SSTR1
- 5-HT -> HTR2A
- HTR2A -> Gq signaling + Vagal tone
- Nicotine -> (CHRNB4, CHRNA4)
- GABRA1 -> Gi signaling
- NH is linked to NH
- HN is linked to HN
- GABA -> GABRA1
- BDNF -> NTRK2
- NTRK2 -> MAPK pathway
- MAPK pathway -> (NEUROD1, HES1) (PMID 19880519)
- MAPK pathway -> (PKNOX1, PBX1)
- (NEUROD1, HES1) drives transcription or translation of MAP2
- (PKNOX1, PBX1) drives transcription or translation of SST
- 5-HT -> HTR1A
- HTR1A -> Gi signaling + Bradycardia + Thermoregulation + Sleep
- BDNF is linked to CREB1
- AVP -> ADCYAP1R1
- TAC1 -> TACR1
- TACR1 -> Gq signaling
- SSTR2 -> Apoptosis (dashed line)
- VIPR2 -> Gs signaling
- H+ -> Na+
- H2O -> H2O
- (HES1, CC2D1A, DEAF1, HES5, REST) drives transcription or translation of HTR1A (inhibited by circadian; dashed line)
- (SP1, TP73) drives transcription or translation of CASP3
- CASP3 -> Apoptosis (dashed line)
- Fluoxetine -> MIR16-1 (PMID 20847275)
- MIR16-1 -| Serotonin transporter (PMID 20847275)
- MAP2 -> Microtuble stabilization (dashed line)
- NFKB1 drives transcription or translation of GRIN1
- (MIR13A (MIR130A), SP1) drives transcription or translation of AQP4
- PHOX2B drives transcription or translation of FEV
- FEV drives transcription or translation of HTR1A (PMID 10575032)
- FEV drives transcription or translation of SLC6A4 (PMID 10575032)
- FEV drives transcription or translation of TPH1 (PMID 10575032)
- FEV drives transcription or translation of DDC (PMID 10575032)
- (GATA2, LMX1B, ASCL1, GATA3, NKX2-2) drives transcription or translation of FEV (dashed line)
- (CTCF, YBX1) drives transcription or translation of SLC6A4 (PMID 10575032)
- (REST, CREB1) drives transcription or translation of ADCYAP1
- ADCYAP1 -> REST
- (REST, NFKB1) drives transcription or translation of TAC1
- RUNX3 drives transcription or translation of NTRK2
- (CDCA7L, POU3F2, FOXM1) drives transcription or translation of DDC
- REST drives transcription or translation of TH
- (REST, HDAC1, MBD1, MECP2, NFKB1, CREBBP) drives transcription or translation of BDNF
- HDAC9 drives transcription or translation of CHAT
- (NFYA, SP1) drives transcription or translation of TPH1 (PMID 9645961)
- (NFYA, SP1) drives transcription or translation of TPH2 (PMID 12065627)
- NFYA -> DDC (PMID 14741405)
- AR drives transcription or translation of DDC (PMID 16728402)
- Putative TRs (REST, ESR2, POU3F2, FEV) drives transcription or translation of TPH2
- SP1 drives transcription or translation of TPH1 (PMID 12065627)
- SP1 -> DDC
- SP1 drives transcription or translation of MAOA (PMID 16728402)
- (SP1, EGR1) drives transcription or translation of SLC9A3
- NR3C1 drives transcription or translation of DDC (PMID 16728402)
- NR3C1 drives transcription or translation of MAOA (PMID 16728402)
- NR3C1 drives transcription or translation of HTR3A
- (PLP1, TPPP, ATP1A3) -> [Glial cell differentiation]
- HIF1A drives transcription or translation of (ALDOA, GAPDH, HSP90B1, TF, SPTBN1, YWHAG)
- CREB1 drives transcription or translation of GABRA1
- Protein kinase A -> TPH2 (PMID 17973628)
- Choline -> Acetylcholine (catalysed by CHAT)
- Phenylalanine -> Tyrosine (catalysed by PAH)
- Tyrosine -> L-DOPA (catalysed by TH)
- L-DOPA -> Dopamine (catalysed by DDC)
- PKC inhibitor 14-3-3 -> TPH2 (PMID 17973628)
- L-Tryptophan -> 5-HTP (with TPH1, TPH2)
- 5-HTP -> 5-HT (with DDC)
- 5-HT -> 5-HIAA (with MAOA)
- Glutamate is linked to Glutamate
- NKX3-1 drives transcription or translation of KCNH2 (PMID 17311278)
- NFKB1 drives transcription or translation of KCNH2 (PMID 17311278)
- NFKB1 drives transcription or translation of SCN5A
- (CTNNB1, SOX2, NANOG, POU5F1) drives transcription or translation of GJA1
- MIR210 -| GPD1L
- CAV3 -> Focal Adhesions
- Putative TR drives transcription or translation of KCNH2 (PMID 17311278)
- SP1 drives transcription or translation of GJA1 (with JUN; PMID 10421804)
- SP1 drives transcription or translation of KCNQ1
- SP1 drives transcription or translation of RYR2 (PMID 8841406)
- (EP300, PPARGC1A, PPARGC1B, RORA) drives transcription or translation of CAV3
- SP1 drives transcription or translation of SNTA1

Also drawn, without a connecting line: (CREB1, MAZ, MEF2C, SP3, SP1, JUN); (CREBBP, CEBPB); (NGF, NFKB2); (CHRNB2, CHRNA7); ADCYAP1; TNF; C4A; IL10; IL6; IL6R; CPT1A; AQP4; C4B; IL8 (CXCL8); IL1A; IL1B; IL1RN; IL13; ACADM; HADHA; G6PC (G6PC1); FMO3; GCK; HADHB; GNB3; ECE1; HSPD1; PHOX2A; TLX3; NR3C1; REST; TSPYL1; RET; EN1; VEGFA; HIF1A; TCF3; DLX2; CREB1; CREM; THRB; POU2F2; JUN; MYB; BDNF; BHLHE40; SLC25A4; VAMP2; SLC1A3; KCNQ1; KCNH2; KCNJ8; GJA1; SNTA1; GPD1L; NOS1AP; CHRM2; RYR2

Members (159): SCN5A, TACR1, ADCYAP1, ALDOA, IL10, TPH1, CREB1, MAZ, SSTR2, MAOA, NR3C1, SP1, HES1, ACADM, C4B, REST, HTR1A, CC2D1A, NFKB1, CTCF, NKX3-1, HADHA, RYR2, CHRNB4, TNF, EP300, MEF2C, NGF, MIR16-1, PLP1, C4A, MIR130A, RUNX3, NEUROD1, HIF1A, DLX2, JUN, GATA2, MIR210, CREBBP, KCNH2, DDC, SP3, CAV3, CXCL8, AVP, ADCYAP1R1, PPARGC1A, THRB, PPARGC1B, LMX1B, CHRNA4, NFYA, KCNQ1, ASCL1, ESR2, BHLHE40, RORA, DEAF1, HTR2A, VIPR2, EN1, TCF3, IL6, YBX1, GATA3, VIPR1, TPH2, SLC6A4, TP73, CDCA7L, HSPD1, POU3F2, FEV, SSTR1, ECE1, GNB3, PKNOX1, AR, PBX1, FOXM1, IL6R, PHOX2A, RET, HES5, TLX3, NKX2-2, EGR1, PHOX2B, CTNNB1, SOX2, NANOG, POU5F1, BDNF, NTRK2, GABRA1, CHRM2, GJA1, SNTA1, KCNJ8, PRKAR2B, YWHAE, YWHAZ, PRKAR1B, PRKAR2A, YWHAQ, YWHAG, PRKAR1A, YWHAH, YWHAB, PRKACB, PRKACA, SLC9A3, CASP3, FMO3, G6PC1, GCK, GPD1L, GRIN1, HADHB, HTR3A, SCN3B, SCN4B, SST, AQP4, CPT1A, IL1A, IL1B, IL1RN, IL13, TSPYL1, VEGFA, CHAT, PAH, TH, NOS1AP, MAP2, TAC1, SLC1A3, SLC25A4, SNAP25, NFKB2, HDAC9, MYB, CEBPB, POU2F2, CREM, CHRNB2, CHRNA7, HDAC1, MBD1, MECP2, VAMP2, TPPP, ATP1A3, GAPDH, HSP90B1, TF, SPTBN1

Compounds: 5-HT, L-Tryptophan, Nicotine, Fluoxetine, 5-HTP, 5-HIAA, GABA, Glutamate, Dopamine, Phenylalanine, L-DOPA, Acetylcholine, Choline, Tyrosine

Linked pathways: Glial cell differentiation
Diagram labels: Serotonergic neurons; Miscellaneous SIDS associated; Associated with infection and SIDS; SPh; Associated with energy metabolism and SIDS; Putative TRs; Other; TRr; C825T; Putative TR; IVS-191_190insA; rs2856966; Brain; 4R/4R; Brown Adipose; Serotonin synthesis and metabolism; Synaptic vesicle release; Activation; Stabilization; SIDS associated polymorphisms; Increased relative SIDS expression; Decreased relative SIDS expression; TR: Transcriptional Regulation; Sph: SIDS Phenotype Animal Model; Extracellular space; Cell membrane; Rapidly-activating K+ Current; Slowly-Activating K+ Current; G2989T; G5477A
Notes on components:
- SLC6A4: Contains an alternative promoter in the first and possibly second intron.
- YWHAZ: PMID: 9861170 PMID: 1317796
Literature for components:
- IL10: PMID 18633768
- MAOA: PMID 18810510
- SP1: PMID 18192214, 8841406
- REST: PMID 17613521
- CC2D1A: PMID 14756806
- NFKB1: PMID 18792810
- CREB1: PMID 17553693
- RYR2: PMID 17556193
- TNF: PMID 18571009
- REST: PMID 15056938
- MIR13A (MIR130A): PMID 22334710
- RUNX3: PMID 17584746
- HIF1A: PMID 17101276
- MIR210: PMID 21555452
- IL8 (CXCL8): PMID 19958302
- THRB: PMID 10978336
- ESR2: PMID 19559077
- REST: PMID 22371606
- BHLHE40: PMID 18234890
- TCF3: PMID 19801649
- IL6: PMID 19396608
- CDCA7L: PMID 16728402
- HSPD1: PMID 8957963
- POU3F2: PMID 14741405
- FEV: PMID 15758173
- POU3F2: PMID 17568567
- FOXM1: PMID 9602135
- IL6R: PMID 19396608
- CREB1: PMID 16006741
- NFKB1: PMID 18032528
- FEV: PMID 10575032
- SP1: PMID 7592771
- HIF1A: PMID 17374610
- FMO3: PMID 20198379
- G6PC (G6PC1): PMID 17354259
- GCK: PMID 15918042
- HADHB: PMID 9259266
- CPT1A: PMID 20937660
- IL1A: PMID 20080142
- IL1B: PMID 20080142
- IL1RN: PMID 20880945
- IL13: PMID 19958302
- TSPYL1: PMID 15273283
- VEGFA: PMID 16916659
- SP1: PMID 9676432
- JUN: PMID 7745608
- HDAC9: PMID 22226696
- NR3C1: PMID 21204411
- REST: PMID 16764822
- POU2F2: PMID 7908738
- CREB1: PMID 18180303
References:
- Umenishi F et al. (1998) Isolation and functional analysis of alternative promoters in the human aquaporin-4 water channel gene. Genomics. PMID 9676432
- Machaalani R et al. (2011) Effects of cigarette smoke exposure on nicotinic acetylcholine receptor subunits α7 and β2 in the sudden infant death syndrome (SIDS) brainstem. Toxicol Appl Pharmacol. PMID 22000980
- Narita N et al. (2001) Serotonin transporter gene variation is a risk factor for sudden infant death syndrome in the Japanese population. Pediatrics. PMID 11335745
- Cheng J et al. (2009) Alpha1-syntrophin mutations identified in sudden infant death syndrome cause an increase in late cardiac sodium current. Circ Arrhythm Electrophysiol. PMID 20009079
- Raynal JF et al. (1998) Winged helix hepatocyte nuclear factor 3 and POU-domain protein brn-2/N-oct-3 bind overlapping sites on the neuronal promoter of human aromatic L-amino acid decarboxylase gene. Brain Res Mol Brain Res. PMID 9602135
- Forsyth L et al. (2005) Identification of novel polymorphisms in the glucokinase and glucose-6-phosphatase genes in infants who died suddenly and unexpectedly. J Mol Med (Berl). PMID 15918042
- Paterson DS et al. . PMID 17077377
- Alenina N et al. (2006) Specification and differentiation of serotonergic neurons. Stem Cell Rev. PMID 17142880
- Winge I et al. (2008) Activation and stabilization of human tryptophan hydroxylase 2 by phosphorylation and 14-3-3 binding. Biochem J. PMID 17973628
- Scott MM et al. (2005) A differentially autoregulated Pet-1 enhancer region is a critical target of the transcriptional cascade that governs serotonin neuron development. J Neurosci. PMID 15758173
- Yang Z et al. . PMID 18045290
- Lau P et al. (2004) RORalpha regulates the expression of genes involved in lipid homeostasis in skeletal muscle cells: caveolin-3 and CPT-1 are direct targets of ROR. J Biol Chem. PMID 15199055
- Machaalani R et al. (2003) NMDA receptor 1 expression in the brainstem of human infants and its relevance to the sudden infant death syndrome (SIDS). J Neuropathol Exp Neurol. PMID 14575242
- Noh KM et al. (2012) Repressor element-1 silencing transcription factor (REST)-dependent epigenetic remodeling is critical to ischemia-induced neuronal death. Proc Natl Acad Sci U S A. PMID 22371606
- Tester DJ et al. (2007) A mechanism for sudden infant death syndrome (SIDS): stress-induced leak via ryanodine receptors. Heart Rhythm. PMID 17556193
- Jiang X et al. (2008) BHLHB2 controls Bdnf promoter 4 activity and neuronal excitability. J Neurosci. PMID 18234890
- Rahim RA et al. (1996) Human heat shock protein gene polymorphisms and sudden infant death syndrome. Arch Dis Child. PMID 8957963
- Weese-Mayer DE et al. (2004) Sudden infant death syndrome: case-control frequency differences at genes pertinent to early autonomic nervous system embryologic development. Pediatr Res. PMID 15240857
- Dashash M et al. (2006) Association of sudden infant death syndrome with VEGF and IL-6 gene polymorphisms. Hum Immunol. PMID 16916659
- Weese-Mayer DE et al. (2003) Sudden infant death syndrome: association with a promoter polymorphism of the serotonin transporter gene. Am J Med Genet A. PMID 12599191
- Aizawa S et al. (2012) Histone deacetylase 9 as a negative regulator for choline acetyltransferase gene in NG108-15 neuronal cells. Neuroscience. PMID 22226696
- Player A et al. (2006) Comparisons between transcriptional regulation and RNA expression in human embryonic stem cell lines. Stem Cells Dev. PMID 16846370
- Orii KE et al. (1997) Genomic and mutational analysis of the mitochondrial trifunctional protein beta-subunit (HADHB) gene in patients with trifunctional protein deficiency. Hum Mol Genet. PMID 9259266
- Kingsbury TJ et al. (2007) Ca2+, CREB and krüppel: a novel KLF7-binding element conserved in mouse and human TRKB promoters is required for CREB-dependent transcription. Mol Cell Neurosci. PMID 17553693
- Brown JW et al. (2008) Activation of 5-HT1A receptors in medullary raphé disrupts sleep and decreases shivering during cooling in the conscious piglet. Am J Physiol Regul Integr Comp Physiol. PMID 18094064
- Cummings KJ et al. (2009) Sudden infant death syndrome (SIDS) in African Americans: polymorphisms in the gene encoding the stress peptide pituitary adenylate cyclase-activating polypeptide (PACAP). Acta Paediatr. PMID 19120039
- Tester DJ et al. (2011) Loss-of-function mutations in the KCNJ8-encoded Kir6.1 K(ATP) channel and sudden infant death syndrome. Circ Cardiovasc Genet. PMID 21836131
- Dawson SJ et al. (1994) The Oct-2 transcription factor represses tyrosine hydroxylase expression via a heptamer TAATGARAT-like motif in the gene promoter. Nucleic Acids Res. PMID 7908738
- Bai G et al. (2009) Transcriptional Regulation of NMDA Receptor Expression . PMID 21204411
- Fukuchi M et al. (2010) Activation of tyrosine hydroxylase (TH) gene transcription induced by brain-derived neurotrophic factor (BDNF) and its selective inhibition through Ca(2+) signals evoked via the N-methyl-D-aspartate (NMDA) receptor. Brain Res. PMID 20965158
- Lin H et al. (2007) Overexpression HERG K(+) channel gene mediates cell-growth signals on activation of oncoproteins SP1 and NF-kappaB and inactivation of tumor suppressor Nkx3.1. J Cell Physiol. PMID 17311278
- Pedraza N et al. (2009) Mixed lineage kinase phosphorylates transcription factor E47 and inhibits TrkB expression to link neuronal death and survival pathways. J Biol Chem. PMID 19801649
- Tan BH et al. (2010) Sudden infant death syndrome-associated mutations in the sodium channel beta subunits. Heart Rhythm. PMID 20226894
- Gallego J et al. (2008) PHOX2B mutations and ventilatory control. Respir Physiol Neurobiol. PMID 18675942
- Osawa M et al. (2009) SNP association and sequence analysis of the NOS1AP gene in SIDS. Leg Med (Tokyo). PMID 19289301
- . PMID 18599790
- Fukuchi M et al. (2005) Transcriptional regulation of neuronal genes and its effect on neural functions: cumulative mRNA expression of PACAP and BDNF genes controlled by calcium and cAMP signals in neurons. J Pharmacol Sci. PMID 16006741
- Ferrante L et al. (2010) IL-1 gene cluster polymorphisms and sudden infant death syndrome. Hum Immunol. PMID 20080142
- Nagamoto-Combs K et al. (1997) Tyrosine hydroxylase gene promoter activity is regulated by both cyclic AMP-responsive element and AP1 sites following calcium influx. Evidence for cyclic amp-responsive element binding protein-independent regulation. J Biol Chem. PMID 9038229
- Schmitt M et al. (1995) Positive and negative effects of nuclear receptors on transcription activation by AP-1 of the human choline acetyltransferase proximal promoter. J Neurosci Res. PMID 7745608
- Hu Y et al. (2008) Surface expression of GABAA receptors is transcriptionally controlled by the interplay of cAMP-response element-binding protein and its binding partner inducible cAMP early repressor. J Biol Chem. PMID 18180303
- Ou XM et al. (2006) Glucocorticoid and androgen activation of monoamine oxidase A is regulated differently by R1 and Sp1. J Biol Chem. PMID 16728402
- Van Hoecke M et al. (2007) Evidence of HIF-1 functional binding activity to caspase-3 promoter after photothrombotic cerebral ischemia. Mol Cell Neurosci. PMID 17101276
- Machaalani R et al. (2008) Neuronal cell death in the Sudden Infant Death Syndrome brainstem and associations with risk factors. Brain. PMID 18084013
- Luo X et al. (2008) Genomic structure, transcriptional control, and tissue distribution of HERG1 and KCNQ1 genes. Am J Physiol Heart Circ Physiol. PMID 18192214
- Galehdari H et al. (2009) Association between the G1001C polymorphism in the GRIN1 gene promoter and schizophrenia in the Iranian population. J Mol Neurosci. PMID 18792810
- Poetsch M et al. (2009) Impact of Sodium/Proton Exchanger 3 Gene Variants on Sudden Infant Death Syndrome. J Pediatr. PMID 19772970
- Rognum IJ et al. (2009) Interleukin-6 and the serotonergic system of the medulla oblongata in the sudden infant death syndrome. Acta Neuropathol. PMID 19396608
- Hendricks T et al. (1999) The ETS domain factor Pet-1 is an early and precise marker of central serotonin neurons and interacts with a conserved element in serotonergic genes. J Neurosci. PMID 10575032
- Scheuch K et al. (2007) Characterization of a functional promoter polymorphism of the human tryptophan hydroxylase 2 gene in serotonergic raphe neurons. Biol Psychiatry. PMID 17568567
- Goudet G et al. (1999) Functional and cooperative interactions between the homeodomain PDX1, Pbx, and Prep1 factors on the somatostatin promoter. J Biol Chem. PMID 9933599
- Queiroz-Leite GD et al. (2011) Transcriptional regulation of the Na⁺/H⁺ exchanger NHE3 by chronic exposure to angiotensin II in renal epithelial cells. Biochem Biophys Res Commun. PMID 21600882
- Lavezzi AM et al. (2009) Sudden infant death syndrome and sudden intrauterine unexplained death: correlation between hypoplasia of raphé nuclei and serotonin transporter gene promoter polymorphism. Pediatr Res. PMID 19342987
- Hauge Opdal S et al. (2006) The G protein beta3 subunit 825C allele is associated with sudden infant death due to infection. Acta Paediatr. PMID 16938762
- Poetsch M et al. (2010) A common FMO3 polymorphism may amplify the effect of nicotine exposure in sudden infant death syndrome (SIDS). Int J Legal Med. PMID 20198379
- Ferrante L et al. (2010) Cytokine gene polymorphisms and sudden infant death syndrome. Acta Paediatr. PMID 19958302
- Kelly TJ et al. (2011) A hypoxia-induced positive feedback loop promotes hypoxia-inducible factor 1alpha stability through miR-210 suppression of glycerol-3-phosphate dehydrogenase 1-like. Mol Cell Biol. PMID 21555452
- Lavezzi AM et al. (2004) Role of somatostatin and apoptosis in breathing control in sudden perinatal and infant unexplained death. Clin Neuropathol. PMID 15584216
- Miyata A et al. (2004) [The regulatory mechanism for neuron specific expression of PACAP gene] Nippon Yakurigaku Zasshi. PMID 15056938
- Duncan JR et al. (2009) Prenatal nicotine-exposure alters fetal autonomic activity and medullary neurotransmitter receptors: implications for sudden infant death syndrome. J Appl Physiol. PMID 19729586
- Roberts J et al. (2007) Differential regulation of the serotonin transporter gene by lithium is mediated by transcription factors, CCCTC binding protein and Y-box binding protein 1, through the polymorphic intron 2 variable number tandem repeat. J Neurosci. PMID 17360901
- Sepramaniam S et al. (2012) MicroRNA-130a represses transcriptional activity of aquaporin 4 M1 promoter. J Biol Chem. PMID 22334710
- Donner N et al. (2009) Estrogen receptor beta regulates the expression of tryptophan-hydroxylase 2 mRNA within serotonergic neurons of the rat dorsal raphe nuclei. Neuroscience. PMID 19559077
- Mallard C et al. (1999) Reduction in choline acetyltransferase immunoreactivity but not muscarinic-m2 receptor immunoreactivity in the brainstem of SIDS infants. J Neuropathol Exp Neurol. PMID 10197817
- Puffenberger EG et al. (2004) Mapping of sudden infant death with dysgenesis of the testes syndrome (SIDDT) by a SNP genome scan and identification of TSPYL loss of function. Proc Natl Acad Sci U S A. PMID 15273283
- Cargnin F et al. (2005) PHOX2B regulates its own expression by a transcriptional auto-regulatory mechanism. J Biol Chem. PMID 16144830
- Le François B et al. (2008) Transcriptional regulation at a HTR1A polymorphism associated with mental illness. Neuropharmacology. PMID 18639564
- Teerawatanasuk N et al. (1998) CBF/NF-Y activates transcription of the human tryptophan hydroxylase gene through an inverted CCAAT box. Brain Res Mol Brain Res. PMID 9645961
- Greco SJ et al. (2007) Synergy between the RE-1 silencer of transcription and NFkappaB in the repression of the neurotransmitter gene TAC1 in human mesenchymal stem cells. J Biol Chem. PMID 17709376
- Tester DJ et al. (2008) Cardiomyopathic and Channelopathic Causes of Sudden, Unexpected Death in Infants and Children. Annu Rev Med. PMID 18928334
- Nishida K et al. (1996) Cloning and characterization of the 5'-upstream regulatory region of the Ca(2+)-release channel gene of cardiac sarcoplasmic reticulum. Eur J Biochem. PMID 8841406
- Duncan JR et al. (2010) Brainstem serotonergic deficiency in sudden infant death syndrome. JAMA. PMID 20124538
- Toliver-Kinsky T et al. (2000) Nuclear factor kappaB/p49 is a negative regulatory factor in nerve growth factor-induced choline acetyltransferase promoter activity in PC12 cells. J Neurochem. PMID 11080175
- Gessner BD et al. (2010) Evidence for an association between infant mortality and a carnitine palmitoyltransferase 1A genetic variant. Pediatrics. PMID 20937660
- Ferrante L et al. (2009) Cytokine gene polymorphisms and sudden infant death syndrome. Acta Paediatr. PMID 19958302
- Perskvist N et al. (2008) TNF-alpha and IL-10 gene polymorphisms versus cardioimmunological responses in sudden infant death. Fetal Pediatr Pathol. PMID 18633768
- Rand CM et al. (2007) Sudden infant death syndrome: rare mutation in the serotonin system FEV gene. Pediatr Res. PMID 17597646
- Côté F et al. (2002) Involvement of NF-Y and Sp1 in basal and cAMP-stimulated transcriptional activation of the tryptophan hydroxylase (TPH ) gene in the pineal gland. J Neurochem. PMID 12065627
- Livolsi A et al. (2010) Cardiac muscarinic receptor overexpression in sudden infant death syndrome. PLoS One. PMID 20209124
- Inoue K et al. (2007) The transcription factor Runx3 represses the neurotrophin receptor TrkB during lineage commitment of dorsal root ganglion neurons. J Biol Chem. PMID 17584746
- Cummings KJ et al. (2004) Sudden neonatal death in PACAP-deficient mice is associated with reduced respiratory chemoresponse and susceptibility to apnoea. J Physiol. PMID 14608012
- Pombo PM et al. (2000) Transcriptional repression of neurotrophin receptor trkB by thyroid hormone in the developing rat brain. J Biol Chem. PMID 10978336
- Echetebu CO et al. (1999) Localization of regulatory protein binding sites in the proximal region of human myometrial connexin 43 gene. Mol Hum Reprod. PMID 10421804
- Tian F et al. (2009) Dynamic chromatin remodeling events in hippocampal neurons are associated with NMDA receptor-mediated activation of Bdnf gene promoter 1. J Neurochem. PMID 19476549
- Klintschar M et al. (2008) A functional polymorphism in the tyrosine hydroxylase gene indicates a role of noradrenalinergic signaling in sudden infant death syndrome. J Pediatr. PMID 18534229
- Opdal SH et al. (2010) Aquaporin-4 gene variation and sudden infant death syndrome. Pediatr Res. PMID 20351659
- Derry C et al. (2006) Increased serotonin receptor availability in human sleep: evidence from an [18F]MPPF PET study in narcolepsy. Neuroimage. PMID 16275016
- Wiemann M et al. (2008) NHE3 in the human brainstem: implication for the pathogenesis of the sudden infant death syndrome (SIDS)? Adv Exp Med Biol. PMID 18085326
- Maddodi N et al. (2010) Oncogenic BRAFV600E induces expression of neuronal differentiation marker MAP2 in melanoma cells by promoter demethylation and down-regulation of transcription repressor HES1. J Biol Chem. PMID 19880519
- Valdivia CR et al. (2009) GPD1L links redox state to cardiac excitability by PKC-dependent phosphorylation of the sodium channel SCN5A. Am J Physiol Heart Circ Physiol. PMID 19666841
- Pérgola PE et al. (1991) Vasopressin and autonomic mechanisms mediate cardiovascular actions of central serotonin. Am J Physiol. PMID 2058745
- Rand CM et al. (2006) Sudden infant death syndrome: Case-control frequency differences in paired like homeobox (PHOX) 2B gene. Am J Med Genet A. PMID 16830328
- Highet AR et al. (2010) Variant interleukin 1 receptor antagonist gene alleles in sudden infant death syndrome. Arch Dis Child. PMID 20880945
- Sullivan GM et al. (2009) Positron Emission Tomography Quantification of Serotonin-1A Receptor Binding in Medication-Free Bipolar Depression. Biol Psychiatry. PMID 19278673
- Semba J et al. (2008) Chronic effect of nicotine on serotonin transporter mRNA in the raphe nucleus of rats: reversal by co-administration of bupropion. Psychiatry Clin Neurosci. PMID 18778441
- Martens LK et al. (2007) Hypoxia-inducible factor-1 (HIF-1) is a transcriptional activator of the TrkB neurotrophin receptor gene. J Biol Chem. PMID 17374610
- Klintschar M et al. (2012) Association between a functional polymorphism in the MAOA gene and sudden infant death syndrome. Pediatrics. PMID 22351881
- Bhat KM et al. (2006) Transcriptional regulation of human MAP2 gene in melanoma: role of neuronal bHLH factors and Notch1 signaling. Nucleic Acids Res. PMID 16916793
- Filonzi L et al. (2009) Association of dopamine transporter and monoamine oxidase molecular polymorphisms with sudden infant death syndrome and stillbirth: new insights into the serotonin hypothesis. Neurogenetics. PMID 18810510
- Dergacheva O et al. (2009) The role of 5-HT3 and other excitatory receptors in central cardiorespiratory responses to hypoxia: implications for sudden infant death syndrome. Pediatr Res. PMID 19247214
- Cummings KJ et al. (2009) Severe spontaneous bradycardia associated with respiratory disruptions in rat pups with fewer brainstem 5-HT neurons. Am J Physiol Regul Integr Comp Physiol. PMID 19369586
- Morley ME et al. (2008) Genetic variation in the HTR1A gene and sudden infant death syndrome. Am J Med Genet A. PMID 18286597
- Rand CM et al. (2009) HTR2A variation and sudden infant death syndrome: a case-control analysis. Acta Paediatr. PMID 18771483
- Baudry A et al. (2010) miR-16 targets the serotonin transporter: a new facet for adaptive responses to antidepressants. Science. PMID 20847275
- Broadbelt KG et al. (2012) Brainstem deficiency of the 14-3-3 regulator of serotonin synthesis: a proteomics analysis in the sudden infant death syndrome. Mol Cell Proteomics. PMID 21976671
- Ferrante L et al. (2008) TNF-alpha promoter polymorphisms in sudden infant death. Hum Immunol. PMID 18571009
- Van Norstrand DW et al. (2012) Connexin43 mutation causes heterogeneous gap junction loss and sudden infant death. Circulation. PMID 22179534
- Lemonde S et al. (2004) Cell type-dependent recruitment of trichostatin A-sensitive repression of the human 5-HT1A receptor gene. J Neurochem. PMID 14756806
- Adams ME et al. (1995) Mouse alpha 1- and beta 2-syntrophin gene structure, chromosome localization, and homology with a discs large domain. J Biol Chem. PMID 7592771
- Kim SM et al. (2006) Regulation of human tyrosine hydroxylase gene by neuron-restrictive silencer factor. Biochem Biophys Res Commun. PMID 16764822
- Forsyth L et al. (2007) Genetic variation in hepatic glucose-6-phosphatase system genes in cases of sudden infant death syndrome. J Pathol. PMID 17354259
- Xia X et al. (2010) Prostaglandin promotion of osteocyte gap junction function through transcriptional regulation of connexin 43 by glycogen synthase kinase 3/beta-catenin signaling. Mol Cell Biol. PMID 19841066
- Czesak M et al. (2006) Cell-specific repressor or enhancer activities of Deaf-1 at a serotonin 1A receptor gene polymorphism. J Neurosci. PMID 16467535
- Shang LL et al. (2008) NF-kappaB-dependent transcriptional regulation of the cardiac scn5a sodium channel by angiotensin II. Am J Physiol Cell Physiol. PMID 18032528
- Dergacheva O et al. (2007) 5-HT(2) receptor subtypes mediate different long-term changes in GABAergic activity to parasympathetic cardiac vagal neurons in the nucleus ambiguus. Neuroscience. PMID 17869437
- Robert I et al. (2002) Synergistic activation of the human choline acetyltransferase gene by c-Myb and C/EBPbeta. Brain Res Mol Brain Res. PMID 12393272
- Sudhakar C et al. (2008) Sp1-like sequences mediate human caspase-3 promoter activation by p73 and cisplatin. FEBS J. PMID 18384375
- Dugast-Darzacq C et al. (2004) Cooperative dimerization of the POU domain protein Brn-2 on a new motif activates the neuronal promoter of the human aromatic L-amino acid decarboxylase gene. Brain Res Mol Brain Res. PMID 14741405
- Sawaguchi T et al. (2003) The correlation between microtubule-associated protein 2 in the brainstem of SIDS victims and physiological data on sleep apnea. Early Hum Dev. PMID 14693395
- Gronli JO et al. (2008) Congenital central hypoventilation syndrome: PHOX2B genotype determines risk for sudden death. Pediatr Pulmonol. PMID 18041756
- Patel PD et al. (2007) Regulation of tryptophan hydroxylase-2 gene expression by a bipartite RE-1 silencer of transcription/neuron restrictive silencing factor (REST/NRSF) binding motif. J Biol Chem. PMID 17613521
- Inoue A et al. (2012) Protein Kinase A-Dependent Substance P Expression by Pituitary Adenylate Cyclase-Activating Polypeptide in Rat Sensory Neuronal Cell Line ND7/23 Cells. J Mol Neurosci. PMID 22418790
- Broadbelt KG et al. (2011) Decreased GABAA receptor binding in the medullary serotonergic system in the sudden infant death syndrome. J Neuropathol Exp Neurol. PMID 21865888
- Opdal SH et al. (1999) The complement component C4 in sudden infant death. Eur J Pediatr. PMID 10094440